FAD biosynthesis in Listeria monocytogenes serovar 1/2a (strain ATCC BAA-679 / EGD-e)

Class: Cofactor biosynthesis

Sub-pathway: FAD from FMN
Step 1 of 1: FAD synthetase, gene ribC (lmo0728), UniProt Q8Y914, EC 2.7.7.2
  FMN + ATP + H(+) = FAD + diphosphate [RHEA:17237] PMID:27672192
  Function: Catalyzes the adenylation of flavin mononucleotide (FMN) to form flavin adenine dinucleotide (FAD) coenzyme (PubMed:27672192). Can also catalyze, with lower efficiency, the adenylation of the toxic riboflavin analogs 8-demethyl-8-aminoriboflavin mononucleotide (AFMN) and roseoflavin mononucleotide (RoFMN) to 8-demethyl-8-aminoriboflavin adenine dinucleotide (AFAD) and roseoflavin adenine dinucleotide (RoFAD), respectively (PubMed:27672192).
  Evidence for the pathway: experimental (PMID:27672192)
Step 1 of 1: Bifunctional riboflavin kinase/FMN adenylyltransferase, gene ribCF (lmo1329), UniProt Q8Y7F2, EC 2.7.1.26, 2.7.7.2
  riboflavin + ATP = FMN + ADP + H(+) [RHEA:14357] PMID:27672192
  FMN + ATP + H(+) = FAD + diphosphate [RHEA:17237] PMID:27672192
  Evidence for the pathway: experimental (PMID:27672192)
